Relations of Homo sapiens FANCM in PhosphoSitePlus, through Pathway Commons

FANCM has its phosphorylation controlled by ATR [PMID 23698467, 31067464].
FANCM has its state changed by ATR [PMID 16943440, 18931676, 20670894, 22258451, 23698467, 23723247 and 1 more].